Reaction: Aerobactin [side 1] = Aerobactin [side 2]
Mass and charge balanced. Transport between compartments.

The same reaction in each source database:
- BiGG: Aerobactin [model boundary] = Aerobactin [extracellular]

Names: Aerobactin exchange

Source identifiers: BiGG EX_arbtn_fe3_e
MetaNetX MNXR189577
